Tmem215 (MGI:MGI:2444167)
Organism: Mus musculus
Type: Gene Ontology causal activity model

Annotated activities:
- Tmem215 acts causally upstream of or within sprouting angiogenesis [mutant phenotype: PMID 30370660]
- Tmem215 acts causally upstream of or within angiogenesis (occurs in cellular_component; occurs in retina) [mutant phenotype: PMID 30370660]
- Tmem215 acts causally upstream of or within negative regulation of retinal cell programmed cell death (occurs in cellular_component; occurs in endothelial cell) [mutant phenotype: PMID 30370660]
- Tmem215 has no recorded molecular function [no data found: GO_REF:0000015]